Organism: Mus musculus
Source: CORUM 5.0

Subunits:
- Rad21
- Smc1a
- Smc3

Complex: Smcb-Smcd-PW29 complex